carnosic acid synthase
KEGG ortholog K22638
Symbol: CYP76AK6
EC: 1.14.14.61

## Reactions catalysed
11-Hydroxyferruginol + 3 [Reduced NADPH---hemoprotein reductase] + 3 Oxygen <=> Carnosic acid + 3 [Oxidized NADPH---hemoprotein reductase] + 4 H2O (R11973)
Ferruginol + 3 [Reduced NADPH---hemoprotein reductase] + 3 Oxygen <=> Pisiferic acid + 3 [Oxidized NADPH---hemoprotein reductase] + 4 H2O (R11989)

## Pathways
Diterpenoid biosynthesis (map00904)
Biosynthesis of secondary metabolites (map01110)

## Functional classification
KEGG Orthology (KO) > Brite Hierarchies > Protein families: metabolism > Cytochrome P450
Enzymes > 1. Oxidoreductases > 1.14  Acting on paired donors, with incorporation or reduction of molecular oxygen > 1.14.14  With reduced flavin or flavoprotein as one donor, and incorporation of one atom of oxygen into the other donor > 1.14.14.61  carnosic acid synthase
Cytochrome P450 > Cytochrome P450, plant type > CYP76 family

## References
Scheler U et al. Elucidation of the biosynthesis of carnosic acid and its reconstitution in yeast. Nat Commun 7:12942 (2016) doi:10.1038/ncomms12942
Ignea C et al. Carnosic acid biosynthesis elucidated by a synthetic biology platform. Proc Natl Acad Sci U S A 113:3681-6 (2016) doi:10.1073/pnas.1523787113
